Iron-sulfur cluster biosynthesis in Salmonella arizonae (strain ATCC BAA-731 / CDC346-86 / RSK2980)

Class: Cofactor biosynthesis

Member: Cysteine desulfurase IscS, gene iscS (SARI_00333), UniProt A9MHJ4, EC 2.8.1.7
  (sulfur carrier)-H + L-cysteine = (sulfur carrier)-SH + L-alanine [RHEA:43892]
  Cofactors: pyridoxal 5'-phosphate
  Location: Cytoplasm
  Evidence for the pathway: by sequence model
Member: Cysteine desulfuration protein SufE, gene sufE (SARI_01605), UniProt A9MEP2
  Location: Cytoplasm
  Function: Participates in cysteine desulfuration mediated by SufS. Cysteine desulfuration mobilizes sulfur from L-cysteine to yield L-alanine and constitutes an essential step in sulfur metabolism for biosynthesis of a variety of sulfur-containing biomolecules. Functions as a sulfur acceptor for SufS, by mediating the direct transfer of the sulfur atom from the S-sulfanylcysteine of SufS, an intermediate product of cysteine desulfuration process.
  Evidence for the pathway: by sequence model
Member: Cysteine desulfurase, gene sufS (SARI_01606), UniProt A9MEP3, EC 2.8.1.7, 4.4.1.16
  (sulfur carrier)-H + L-cysteine = (sulfur carrier)-SH + L-alanine [RHEA:43892]
  L-selenocysteine + AH2 = hydrogenselenide + L-alanine + A + H(+) [RHEA:11632]
  Cofactors: pyridoxal 5'-phosphate
  Location: Cytoplasm
  Evidence for the pathway: by sequence model
